Guanethidine Drug Metabolism Action Pathway (SMP0143589)

Organism: Homo sapiens
Category: Metabolite Pathway / Drug Action

Compounds and other labels in the diagram
Guanethidine